Pathway figure: Quantitative Differences in Rumen Epithelium Proteins in Lambs Fed Wheat, Perennial Wheat, or Perennial Wheat plus Lucerne
Paper: Quantitative Differences in Rumen Epithelium Proteins in Lambs Fed Wheat, Perennial Wheat, or Perennial Wheat plus Lucerne. Jude Jessie Bond, et al. Proteomes. 2023 Sep;11(3):27. PMC10537991, F4
Automatic matches of the figure's words to Homo sapiens gene names (unchecked): ACSF3, MCAT, OXSM, CBR4, HSD17B8, HTD2, MECR, ACADS, ACADSB, HADH, ACAA2, AA2, IDH3B, HACD2, TECR

Caption: Fatty acid (FA) metabolic pathways describing the subcellular location and position in the process of FA degradation (β-oxidation) or synthesis (elongation). (a,b). Medium- or short-chain fatty acid β-oxidation metabolic pathways in the mitochondria showing enzymes (red text) that had FC PW > PWL (p < 0.05; black asterisk). (c). Very-long-chain fatty acid elongation enzyme HACD2 (red text) position in metabolic pathway which had higher FC PWL > PW (p > 0.05; black asterisk).
